PDSS1: innate immunity interactions
Curated in InnateDB. Organism: Homo sapiens.

- EGR1 interacts with PDSS1 (physical association; PDSS1 dna). chromatin immunoprecipitation assay, lymphocyte, chronic myeloid leukemia cell line, PMID 20690147